Cholesterol biosynthesis III (via desmosterol)

Organism: Oryza sativa
Source: Plant Reactome R-OSA-1119439; GO: obsolete cholesterol biosynthetic process via desmosterol (GO:0033489)

cholesterol biosynthesis III (via desmosterol)
Developed by Gramene.org
Evidence (PubMed): 23788733, 19139393

Parent pathway: Fatty acid and lipid metabolism

Steps in order:

(1) Farnesyl-diphosphate farnesyltransferase
Inputs: FAPP
Outputs: PPi + PSQPP
Location: cytosol
Catalysed by: Squalene synthase, obsolete farnesyl-diphosphate farnesyltransferase activity (EC 2.5.1.21)
Trans, trans,farnesyl diphosphate is converted into presqualene diphosphate by enzymatic activity of squalene synthase.
Where:
  FAPP = 2-trans,6-trans-farnesyl diphosphate(3-)
  PSQPP = presqualene diphosphate
  Squalene synthase = any of squalene synthetase (LOC_OS07G10130.1) (Os07g0200700), squalene synthetase (LOC_OS03G59040.1)
Next: step 2

(2) presqualene diphosphate+NAD(P)H->squalene+NAD(P)++diphosphate
Inputs: PSQPP + NAD(P)H
Outputs: SQNE + NAD(P)+ + PPi
Location: cytosol
Catalysed by: Squalene synthase, obsolete farnesyl-diphosphate farnesyltransferase activity (EC 2.5.1.21)
Presqualene diphosphate is converted into squalene by enzymatic activity of squalene synthase.
Where:
  NAD(P)H = any of NADH, NADPH
  SQNE = squalene
  NAD(P)+ = any of NAD+, NADP+
Next: step 3
Leads on, in another pathway, to: Squalene monooxygenase (in Sterol biosynthesis)

(3) squalene+NADPH+O2->(S)-2,3-Epoxysqualene+NADP++H2O
Inputs: SQNE + NADPH + O2
Outputs: SQOX + NADP+ + H2O
Location: cytosol
Squalene is converted into (S)-2,3-Epoxysqualene by enzymatic activity of an unknown gene product.
Where:
  SQOX = (S)-2,3-epoxysqualene
Next: step 4

(4) Lanosterol synthase
Inputs: SQOX
Outputs: Lanosterol
Location: cytosol
(S)-2,3-Epoxysqualene is converted into lanosterol by enzymatic activity of an unknown gene product.
Next: step 5
Leads on, in another pathway, to: lanosterol+NADPH->24,25-dihydrolanosterol+NADP+ (in Cholesterol biosynthesis II (via 24,25-dihydrolanosterol))

(5) lanosterol+NADPH+O2->4,4-dimethyl-14alpha-hydroxymethyl-5alpha-cholesta-8,24-dien-3beta-ol+NADP++H2O
Inputs: NADPH + O2 + Lanosterol
Outputs: 4,4-dimethyl-14alpha-hydroxymethyl-5alpha-cholesta-8,24-dien-3beta-ol + NADP+ + H2O
Location: cytosol
Lanosterol is converted into 4,4-dimethyl-14alpha-hydroxymethyl-5alpha-cholesta-8,24-dien-3beta-ol by enzymatic activity of an unknown gene product.
Next: step 6

(6) 4,4-dimethyl-14alpha-hydroxymethyl-5alpha-cholesta-8,24-dien-3beta-ol+NADPH+O2->4,4-dimethyl-14alpha-formyl-5alpha-cholesta-8,24-dien-3beta-ol+NADP++H2O
Inputs: 4,4-dimethyl-14alpha-hydroxymethyl-5alpha-cholesta-8,24-dien-3beta-ol + NADPH + O2
Outputs: 4,4-dimethyl-14alpha-formyl-5alpha-cholesta-8,24-dien-3beta-ol + NADP+ + 2 H2O
Location: cytosol
4,4-dimethyl-14alpha-hydroxymethyl-5alpha-cholesta-8,24-dien-3beta-ol is converted into 4,4-dimethyl-14alpha-formyl-5alpha-cholesta-8,24-dien-3beta-ol by enzymatic activity of an unknown gene product.
Next: step 7

(7) 4,4-dimethyl-14alpha-formyl-5alpha-cholesta-8,24-dien-3beta-ol+NADPH+O2->4,4-dimethyl-5-alpha-cholesta-8,14,24-trien-3-beta-ol+NADP++H2O+formate
Inputs: 4,4-dimethyl-14alpha-formyl-5alpha-cholesta-8,24-dien-3beta-ol + NADPH + O2
Outputs: 4,4-dimethyl-5-alpha-cholesta-8,14,24-trien-3-beta-ol + NADP+ + H2O + HCOOH
Location: cytosol
4,4-dimethyl-14alpha-formyl-5alpha-cholesta-8,24-dien-3beta-ol is converted into 4,4-dimethyl-5alpha-cholesta-8,14,24-trien-3beta-ol by enzymatic activity of an unknown gene product.
Where:
  HCOOH = formate
Next: step 8

(8) 4,4-dimethyl-5-alpha-cholesta-8,14,24-trien-3-beta-ol+NADPH->4,4-dimethyl-5alpha-cholesta-8,24-dien-3-beta-ol+NADP+
Inputs: 4,4-dimethyl-5-alpha-cholesta-8,14,24-trien-3-beta-ol + NADPH
Outputs: 4,4-dimethyl-5alpha-cholesta-8,24-dien-3-beta-ol + NADP+
Location: cytosol
4,4-dimethyl-5alpha-cholesta-8,14,24-trien-3beta-ol is converted into 4,4-dimethyl-5alpha-cholesta-8,24-dien-3beta-ol by enzymatic activity of an unknown gene product.
Next: step 9

(9) 4,4-dimethyl-5alpha-cholesta-8,24-dien-3-beta-ol+NAD(P)H+O2->4alpha-hydroxymethyl-4beta-methyl-5alpha-cholesta-8,24-dien-3beta-ol+NAD(P)++H2O
Inputs: 4,4-dimethyl-5alpha-cholesta-8,24-dien-3-beta-ol + NAD(P)H + O2
Outputs: 4alpha-hydroxymethyl-4beta-methyl-5alpha-cholesta-8,24-dien-3beta-ol + NAD(P)+ + H2O
Location: cytosol
Catalysed by: Methylsterol monooxygenase, C-4 methylsterol oxidase activity (EC 1.14.18.9)
4,4-dimethyl-5alpha-cholesta-8,24-dien-3-beta-ol is converted into 4alpha-hydroxymethyl-4beta-methyl-5alpha-cholesta-8,24-dien-3beta-ol by enzymatic activity of methylsterol monooxygenase.
Where:
  Methylsterol monooxygenase = any of fatty acid hydroxylase (LOC_OS11G48020.1) (GL1-11), fatty acid hydroxylase (LOC_OS07G01150.1) (GL1-8)
Next: step 10

(10) 4alpha-hydroxymethyl-4beta-methyl-5alpha-cholesta-8,24-dien-3beta-ol+NAD(P)H+O2->4alpha-formyl-4beta-methyl-5alpha-cholesta-8,24-dien-3beta-ol+NAD(P)++H2O
Inputs: 4alpha-hydroxymethyl-4beta-methyl-5alpha-cholesta-8,24-dien-3beta-ol + O2 + NAD(P)H
Outputs: 4alpha-formyl-4beta-methyl-5alpha-cholesta-8,24-dien-3beta-ol + NAD(P)+ + 2 H2O
Location: cytosol
Catalysed by: Methylsterol monooxygenase, C-4 methylsterol oxidase activity (EC 1.14.18.9)
4alpha-hydroxymethyl-4beta-methyl-5alpha-cholesta-8,24-dien-3beta-ol is converted into 4alpha-formyl-4beta-methyl-5alpha-cholesta-8,24-dien-3beta-ol by enzymatic activity of methylsterol monooxygenase.
Next: step 11

(11) 4alpha-formyl-4beta-methyl-5alpha-cholesta-8,24-dien-3beta-ol+NAD(P)H+O2->4alpha-carboxy-4beta-methyl-5alpha-cholesta-8,24-dien-3beta-ol+NAD(P)++H2O
Inputs: 4alpha-formyl-4beta-methyl-5alpha-cholesta-8,24-dien-3beta-ol + NAD(P)H + O2
Outputs: 4alpha-carboxy-4beta-methyl-5alpha-cholesta-8,24-dien-3beta-ol + NAD(P)+ + H2O
Location: cytosol
Catalysed by: Methylsterol monooxygenase, C-4 methylsterol oxidase activity (EC 1.14.18.9)
4alpha-formyl-4beta-methyl-5alpha-cholesta-8,24-dien-3beta-ol is converted into 4alpha-carboxy-4beta-methyl-5alpha-cholesta-8,24-dien-3beta-ol by enzymatic activity of methylsterol monooxygenase.
Next: step 12

(12) 4alpha-carboxy-4beta-methyl-5alpha-cholesta-8,24-dien-3beta-ol+NAD(P)+->4alpha-methyl-5alpha-cholesta-8,24-dien-3-one+NAD(P)H+CO2
Inputs: 4alpha-carboxy-4beta-methyl-5alpha-cholesta-8,24-dien-3beta-ol + NAD(P)+
Outputs: 4alpha-methyl-5alpha-cholesta-8,24-dien-3-one + NAD(P)H + CO2
Location: cytosol
4alpha-carboxy-4beta-methyl-5alpha-cholesta-8,24-dien-3beta-ol is converted into 4alpha-methyl-5alpha-cholesta-8,24-dien-3-one by enzymatic activity of an unknown gene product.
Next: step 13

(13) 4alpha-methyl-5alpha-cholesta-8,24-dien-3-one+NADPH->4-alpha-methyl zymosterol+NADP+
Inputs: 4alpha-methyl-5alpha-cholesta-8,24-dien-3-one + NADPH
Outputs: 4-alpha-methyl zymosterol + NADP+
Location: cytosol
4alpha-methyl-5alpha-cholesta-8,24-dien-3-one is converted into 4-alpha-methyl zymosterol by enzymatic activity of an unkown gene product.
Next: step 14

(14) 4-alpha-methyl zymosterol+NAD(P)H+O2->4alpha-hydroxymethyl-5alpha-cholesta-8,24-dien-3beta-ol+NAD(P)++H2O
Inputs: 4-alpha-methyl zymosterol + NAD(P)H + O2
Outputs: 4alpha-hydroxymethyl-5alpha-cholesta-8,24-dien-3beta-ol + NAD(P)+ + H2O
Location: cytosol
Catalysed by: Methylsterol monooxygenase, C-4 methylsterol oxidase activity (EC 1.14.18.9)
4alpha-methyl zymosterol is converted into 4alpha-hydroxymethyl-5alpha-cholesta-8,24-dien-3beta-ol by enzymatic activity of methylsterol monooxygenase.
Next: step 15

(15) 4alpha-hydroxymethyl-5alpha-cholesta-8,24-dien-3beta-ol+NAD(P)H+O2->4alpha-formyl-5alpha-cholesta-8,24-dien-3beta-ol+NAD(P)++H2O
Inputs: 4alpha-hydroxymethyl-5alpha-cholesta-8,24-dien-3beta-ol + NAD(P)H + O2
Outputs: 4alpha-formyl-5alpha-cholesta-8,24-dien-3beta-ol + NAD(P)+ + 2 H2O
Location: cytosol
Catalysed by: Methylsterol monooxygenase, C-4 methylsterol oxidase activity (EC 1.14.18.9)
4alpha-hydroxymethyl-5alpha-cholesta-8,24-dien-3beta-ol is converted into 4alpha-formyl-5alpha-cholesta-8,24-dien-3beta-ol by enzymatic activity of methylsterol monooxygenase.
Next: step 16

(16) 4alpha-formyl-5alpha-cholesta-8,24-dien-3beta-ol+NAD(P)H+O2->4alpha-carboxy-5alpha-cholesta-8,24-dien-3beta-ol+NAD(P)++H2O
Inputs: 4alpha-formyl-5alpha-cholesta-8,24-dien-3beta-ol + NAD(P)H + O2
Outputs: 4alpha-carboxy-5alpha-cholesta-8,24-dien-3beta-ol + NAD(P)+ + H2O
Location: cytosol
Catalysed by: Methylsterol monooxygenase, C-4 methylsterol oxidase activity (EC 1.14.18.9)
4alpha-formyl-5alpha-cholesta-8,24-dien-3beta-ol is converted into 4alpha-carboxy-5alpha-cholesta-8,24-dien-3beta-ol by enzymatic activity of methylsterol monooxygenase.
Next: step 17

(17) 4alpha-carboxy-5alpha-cholesta-8,24-dien-3beta-ol+NAD(P)+->5alpha-cholesta-8,24-dien-3-one+NAD(P)H+CO2
Inputs: 4alpha-carboxy-5alpha-cholesta-8,24-dien-3beta-ol + NAD(P)+
Outputs: 5alpha-cholesta-8,24-dien-3-one + NAD(P)H + CO2
Location: cytosol
4alpha-carboxy-5alpha-cholesta-8,24-dien-3beta-ol is converted into 5alpha-cholesta-8,24-dien-3-one by enzymatic activity of an unknown gene product.
Where:
  5alpha-cholesta-8,24-dien-3-one = zymosterone
Next: step 18

(18) 5alpha-cholesta-8,24-dien-3-one+NADPH->zymosterol+NADP+
Inputs: 5alpha-cholesta-8,24-dien-3-one + NADPH
Outputs: ZSOL + NADP+
Location: cytosol
5alpha-cholesta-8,24-dien-3-one is converted into zymosterol by enzymatic activity of an unknown gene product.
Where:
  ZSOL = zymosterol
Next: step 19

(19) zymosterol->5alpha-cholesta-7,24-dien-3beta-ol
Inputs: ZSOL
Outputs: 5alpha-cholesta-7,24-dien-3beta-ol
Location: cytosol
Catalysed by: 3-beta-hydroxysteroid-Delta-isomerase (LOC_OS01G01369.1) (Os01g0103600), cholestenol delta-isomerase activity (EC 5.3.3.5)
Zymosterol is converted into 5alpha-cholesta-7,24-dien-3beta-ol by enzymatic activity of Cholestenol Delta-isomerase.
Next: step 20
Leads on, in another pathway, to: 5alpha-cholesta-7,24-dien-3beta-ol+NADPH->lathosterol+NADP+ (in Cholesterol biosynthesis I)

(20) 5alpha-cholesta-7,24-dien-3beta-ol+O2+NAD(P)H->7-dehydrodesmosterol+H2O+NAD(P)+
Inputs: 5alpha-cholesta-7,24-dien-3beta-ol + NAD(P)H + O2
Outputs: 7-dehydrodesmosterol + NAD(P)+ + 2 H2O
Location: cytosol
5alpha-cholesta-7,24-dien-3beta-ol is converted into 7-dehydrodesmosterol by enzymatic activity of an unknown gene product.
Next: step 21

(21) 7-dehydrodesmosterol+NADPH->desmosterol+NADP+
Inputs: 7-dehydrodesmosterol + NADPH
Outputs: DESMO + NADP+
Location: cytosol
7-dehydrodesmosterol is converted into desmosterol by enzymatic activity of an unknown gene product.
Where:
  DESMO = desmosterol
Next: step 22

(22) desmosterol+NADPH->cholesterol+NADP+
Inputs: DESMO + NADPH
Outputs: CHOL + NADP+
Location: cytosol
Desmosterol is converted into cholesterol by enzymatic activity of an unknown gene product.
Where:
  CHOL = cholesterol

Genes (5): GL1-11, GL1-8, LOC_OS03G59040, Os01g0103600, Os07g0200700